Organism: Clostridium botulinum (strain Eklund 17B / Type B)

Sub-pathway: dUMP from dCTP
Step 1 of 1: dCTP deaminase, dUMP-forming, gene dcd (CLL_A2648), UniProt B2TNM9, EC 3.5.4.30
  dCTP + 2 H2O = dUMP + NH4(+) + diphosphate [RHEA:19205]
  Evidence for the pathway: by sequence model

Pathway: dUMP biosynthesis (pyrimidine metabolism) in Clostridium botulinum (strain Eklund 17B / Type B).
